Regulon: LFY regulon (part 2 of 7)
Species: Arabidopsis thaliana
Database: PlantRegMap
Regulator gene: AT5G61850, floral meristem identity control protein LEAFY (LFY)

- AT1G48170, proteasome assembly chaperone: ChIP-seq (seedling)
- AT1G48210, Protein kinase superfamily protein: ChIP-seq (seedling)
- DGAT3 (AT1G48300), diacylglycerol acyltransferase: ChIP-seq (seedling)
- CHR18 (AT1G48310), chromatin remodeling factor18: ChIP-seq (seedling)
- AT1G48315, ncRNA: ChIP-seq (seedling)
- AT1G48840, heat-inducible transcription repressor (DUF639): ChIP-seq (seedling)
- TBL7 (AT1G48880), TRICHOME BIREFRINGENCE-LIKE 7: ChIP-seq (seedling)
- AT1G48950, C3HC zinc finger-like protein: ChIP-seq (seedling)
- AT1G48953, uncharacterized protein: ChIP-seq (seedling)
- AT1G49200, RING/U-box superfamily protein: ChIP-seq (seedling)
- ACT8 (AT1G49240), actin 8: ChIP-seq (seedling)
- AT1G49290, Rho guanine nucleotide exchange factor: ChIP-seq (seedling)
- AT1G49405, Uncharacterized protein family (UPF0497): ChIP-seq (seedling)
- AT1G49450, Transducin/WD40 repeat-like superfamily protein: ChIP-seq (seedling)
- AT1G49560, Homeodomain-like superfamily protein: ChIP-seq (seedling)
- RBP47A (AT1G49600), RNA-binding protein 47A: ChIP-seq (seedling)
- AT1G49750, Leucine-rich repeat (LRR) family protein: ChIP-seq (seedling)
- AT1G49850, RING/U-box superfamily protein: ChIP-seq (seedling)
- BUB3.2 (AT1G49910), Transducin/WD40 repeat-like superfamily protein: ChIP-seq (seedling)
- AT1G50000, methyltransferase: ChIP-seq (seedling)
- TUA2 (AT1G50010), tubulin alpha-2 chain: ChIP-seq (seedling)
- AT1G50020, tubulin alpha-6 chain: ChIP-seq (seedling)
- AT1G50180, NB-ARC domain-containing disease resistance protein: ChIP-seq (seedling)
- FU (AT1G50240), kinase family with ARM repeat domain-containing protein: ChIP-seq (seedling)
- FTSH1 (AT1G50250), FTSH protease 1: ChIP-seq (seedling)
- NTMC2T5.1 (AT1G50260), N-terminal-transmembrane-C2 domain type 5.1: ChIP-seq (seedling)
- AT1G50270, Pentatricopeptide repeat (PPR) superfamily protein: ChIP-seq (seedling)
- AT1G50510, indigoidine synthase A family protein: ChIP-seq (seedling)
- CPK33 (AT1G50700), calcium-dependent protein kinase 33: ChIP-seq (seedling)
- AT1G50730, uncharacterized protein: ChIP-seq (seedling)
- AT1G50890, ARM repeat superfamily protein: ChIP-seq (seedling)
- AT1G50910, uncharacterized protein: ChIP-seq (seedling)
- AT1G51055, FBD-like domain family protein: ChIP-seq (seedling)
- HTA10 (AT1G51060), histone H2A 10: ChIP-seq (seedling)
- AT1G51130, Nse4, component of Smc5/6 DNA repair complex: ChIP-seq (seedling)
- FBH3 (AT1G51140), basic helix-loop-helix (bHLH) DNA-binding superfamily protein: ChIP-seq (seedling)
- AT1G51172, uncharacterized protein: ChIP-seq (seedling)
- Y14 (AT1G51510), RNA-binding (RRM/RBD/RNP motifs) family protein: ChIP-seq (seedling)
- AT1G51530, RNA-binding (RRM/RBD/RNP motifs) family protein: ChIP-seq (seedling)
- AT1G51670, uncharacterized protein: ChIP-seq (seedling)
- SYP81 (AT1G51740), syntaxin of plants 81: ChIP-seq (seedling)
- AR791 (AT1G52080), actin binding protein family: ChIP-seq (seedling)
- AT1G52220, CURVATURE THYLAKOID protein: ChIP-seq (seedling)
- AT1G52300, Zinc-binding ribosomal protein family protein: ChIP-seq (seedling)
- ABA2 (AT1G52340), NAD(P)-binding Rossmann-fold superfamily protein: ChIP-seq (seedling)
- AT1G52430, Ubiquitin carboxyl-terminal hydrolase-related protein: ChIP-seq (seedling)
- AT1G52490, F-box/associated interaction domain protein: ChIP-seq (seedling)
- AT1G52620, Pentatricopeptide repeat (PPR) superfamily protein: ChIP-seq (seedling)
- AT1G52650, F-box/RNI superfamily protein: ChIP-seq (seedling)
- AT1G52905, uncharacterized protein: ChIP-seq (seedling)
- GPCR (AT1G52920), G protein coupled receptor: ChIP-seq (seedling)
- AT1G53025, Ubiquitin-conjugating enzyme family protein: ChIP-seq (seedling)
- AT1G53030, Cytochrome C oxidase copper chaperone (COX17): ChIP-seq (seedling)
- AT1G53163, membrane-associated kinase regulator: ChIP-seq (seedling)
- AT1G53180, uncharacterized protein: ChIP-seq (seedling)
- AT1G53410, tRNA-Cys: ChIP-seq (seedling)
- AT1G53542, uncharacterized protein: ChIP-seq (seedling)
- CYP59 (AT1G53720), cyclophilin 59: ChIP-seq (seedling)
- RPT1A (AT1G53750), regulatory particle triple-A 1A: ChIP-seq (seedling)
- AT1G53790, F-box and associated interaction domains-containing protein: ChIP-seq (seedling)
- AT1G53800, muscle M-line assembly protein: ChIP-seq (seedling)
- AT1G53801, ncRNA: ChIP-seq (seedling)
- UBP1A (AT1G54080), oligouridylate-binding protein 1A: ChIP-seq (seedling)
- CCX4 (AT1G54115), cation calcium exchanger 4: ChIP-seq (seedling)
- TAFII21 (AT1G54140), TATA binding protein associated factor 21kDa subunit: ChIP-seq (seedling)
- BRX-LIKE3 (AT1G54180), BREVIS RADIX-like 3: ChIP-seq (seedling)
- AT1G54355, ncRNA: ChIP-seq (seedling)
- AT1G54670, tRNA-Ala: ChIP-seq (seedling)
- PGSIP4 (AT1G54940), plant glycogenin-like starch initiation protein 4: ChIP-seq (seedling)
- NP2 (AT1G54960), NPK1-related protein kinase 2: ChIP-seq (seedling)
- AXR4 (AT1G54990), alpha/beta-Hydrolases superfamily protein: ChIP-seq (seedling)
- AT1G55030, RNI-like superfamily protein: ChIP-seq (seedling)
- AT1G55040, zinc finger (Ran-binding) family protein: ChIP-seq (seedling)
- PLDEPSILON (AT1G55180), phospholipase D alpha 4: ChIP-seq (seedling)
- PRA7 (AT1G55190), PRA1 (Prenylated rab acceptor) family protein: ChIP-seq (seedling)
- AT1G55207, uncharacterized protein: ChIP-seq (seedling)
- AAE18 (AT1G55320), acyl-activating enzyme 18: ChIP-seq (seedling)
- AT1G55365, uncharacterized protein: ChIP-seq (seedling)
- NDF5 (AT1G55370), NDH-dependent cyclic electron flow 5: ChIP-seq (seedling)
- TBP2 (AT1G55520), TATA binding protein 2: ChIP-seq (seedling)
- AT1G55530, RING/U-box superfamily protein: ChIP-seq (seedling)
- AT1G55590, RNI-like superfamily protein: ChIP-seq (seedling)
- MIR158b (AT1G55591), ncRNA: ChIP-seq (seedling)
- AT1G55690, Sec14p-like phosphatidylinositol transfer family protein: ChIP-seq (seedling)
- AT1G55700, Cysteine/Histidine-rich C1 domain family protein: ChIP-seq (seedling)
- AT1G55800, uncharacterized protein: ChIP-seq (seedling)
- UKL3 (AT1G55810), uridine kinase-like 3: ChIP-seq (seedling)
- AT1G55820, lysine-specific demethylase, putative (DUF1296): ChIP-seq (seedling)
- UPL1 (AT1G55860), LOW protein: E3 ubiquitin ligase-like protein: ChIP-seq (seedling)
- AT1G56040, HEAT/U-box protein: ChIP-seq (seedling)
- AT1G56045, Ribosomal protein L41 family: ChIP-seq (seedling)
- AT1G56165, ncRNA: ChIP-seq (seedling)
- NF-YC2 (AT1G56170), nuclear factor Y, subunit C2: ChIP-seq (seedling)
- AT1G56190, Phosphoglycerate kinase family protein: ChIP-seq (seedling)
- PP2-B13 (AT1G56240), phloem protein 2-B13: ChIP-seq (seedling)
- PP2-B14 (AT1G56250), phloem protein 2-B14: ChIP-seq (seedling)
- DI19 (AT1G56280), drought-induced 19: ChIP-seq (seedling)
- AT1G56290, CwfJ-like family protein: ChIP-seq (seedling)
- CRT1a (AT1G56340), calreticulin 1a: ChIP-seq (seedling)
- AT1G56500, haloacid dehalogenase-like hydrolase family protein: ChIP-seq (seedling)
- AT1G56540, Disease resistance protein (TIR-NBS-LRR class) family: ChIP-seq (seedling)
- AT1G57570, Mannose-binding lectin superfamily protein: ChIP-seq (seedling)
- AT1G57610, calcium uniporter (DUF607): ChIP-seq (seedling)
- AT1G57710, pseudo: ChIP-seq (seedling)
- AT1G57765, uncharacterized protein: ChIP-seq (seedling)
- VIM1 (AT1G57820), Zinc finger (C3HC4-type RING finger) family protein: ChIP-seq (seedling)
- AT1G57850, Toll-Interleukin-Resistance (TIR) domain family protein: ChIP-seq (seedling)
- CAT2 (AT1G58030), cationic amino acid transporter 2: ChIP-seq (seedling)
- BCA6 (AT1G58180), beta carbonic anhydrase 6: ChIP-seq (seedling)
- AT1G58590, ncRNA: ChIP-seq (seedling)
- GH3.4 (AT1G59500), Auxin-responsive GH3 family protein: ChIP-seq (seedling)
- AT1G59570, tRNA-Ser: ChIP-seq (seedling)
- ZCW7 (AT1G59600): ChIP-seq (seedling)
- CW9 (AT1G59620), Disease resistance protein (CC-NBS-LRR class) family: ChIP-seq (seedling)
- E1 ALPHA (AT1G59900), pyruvate dehydrogenase complex E1 alpha subunit: ChIP-seq (seedling)
- AT1G59950, NAD(P)-linked oxidoreductase superfamily protein: ChIP-seq (seedling)
- PUB19 (AT1G60190), ARM repeat superfamily protein: ChIP-seq (seedling)
- AT1G60505, ncRNA: ChIP-seq (seedling)
- RPAC43 (AT1G60620), RNA polymerase I subunit 43: ChIP-seq (seedling)
- AT1G60640, stress response protein: ChIP-seq (seedling)
- AtRZ-1b (AT1G60650), RNA-binding (RRM/RBD/RNP motifs) family protein with retrovirus zinc finger-like domain-containing protein: ChIP-seq (seedling)
- CB5LP (AT1G60660), cytochrome B5-like protein: ChIP-seq (seedling)
- IRT3 (AT1G60960), iron regulated transporter 3: ChIP-seq (seedling)
- AT1G60970, SNARE-like superfamily protein: ChIP-seq (seedling)
- CPSF73-I (AT1G61010), cleavage and polyadenylation specificity factor 73-I: ChIP-seq (seedling)
- AT1G61020, tRNA-Arg: ChIP-seq (seedling)
- NAC025 (AT1G61110), NAC domain containing protein 25: ChIP-seq (seedling)
- FBS1 (AT1G61340), F-box family protein: ChIP-seq (seedling)
- AT1G61410, DNA double-strand break repair and VJ recombination XRCC4: ChIP-seq (seedling)
- AT1G61415, CAP-gly domain linker: ChIP-seq (seedling)
- AT1G61575, Serine/Threonine kinase; kinase; ATP-binding; sugar-binding; kinase; carbohydrate-binding protein: ChIP-seq (seedling)
- AT1G61700, RNA polymerases N / 8 kDa subunit: ChIP-seq (seedling)
- AT1G61780, postsynaptic protein-like protein: ChIP-seq (seedling)
- AT1G61790, Oligosaccharyltransferase complex/magnesium transporter family protein: ChIP-seq (seedling)
- BGLU45 (AT1G61810), beta-glucosidase 45: ChIP-seq (seedling)
- AT1G61970, Mitochondrial transcription termination factor family protein: ChIP-seq (seedling)
- AT1G62010, Mitochondrial transcription termination factor family protein: ChIP-seq (seedling)
- ATG8C (AT1G62040), Ubiquitin-like superfamily protein: ChIP-seq (seedling)
- AT1G62190, Kua-ubiquitin conjugating enzyme hybrid localization domain-containing protein: ChIP-seq (seedling)
- PTR6 (AT1G62200), Major facilitator superfamily protein: ChIP-seq (seedling)
- ACO2 (AT1G62380), ACC oxidase 2: ChIP-seq (seedling)
- AT1G62490, Mitochondrial transcription termination factor family protein: ChIP-seq (seedling)
- AT1G62500, Bifunctional inhibitor/lipid-transfer protein/seed storage 2S albumin superfamily protein: ChIP-seq (seedling)
- RPF2 (AT1G62670), rna processing factor 2: ChIP-seq (seedling)
- AT1G62680, Pentatricopeptide repeat (PPR) superfamily protein: ChIP-seq (seedling)
- NG1 (AT1G62720), Pentatricopeptide repeat (PPR-like) superfamily protein: ChIP-seq (seedling)
- AT1G62730, Terpenoid synthases superfamily protein: ChIP-seq (seedling)
- Hop2 (AT1G62740), stress-inducible protein: ChIP-seq (seedling)
- MIR399b (AT1G63005), ncRNA: ChIP-seq (seedling)
- NRPD1A (AT1G63020), nuclear RNA polymerase D1A: ChIP-seq (seedling)
- AT1G63100, GRAS family transcription factor: ChIP-seq (seedling)
- RBL2 (AT1G63120), RHOMBOID-like 2: ChIP-seq (seedling)
- AT1G63130, Tetratricopeptide repeat (TPR)-like superfamily protein: ChIP-seq (seedling)
- AT1G63190, Cystatin/monellin superfamily protein: ChIP-seq (seedling)
- AT1G63480, AT hook motif DNA-binding family protein: ChIP-seq (seedling)
- AT1G63490, transcription factor jumonji (jmjC) domain-containing protein: ChIP-seq (seedling)
- AT1G63640, P-loop nucleoside triphosphate hydrolases superfamily protein with CH (Calponin Homology) domain-containing protein: ChIP-seq (seedling)
- AT1G63730, Disease resistance protein (TIR-NBS-LRR class) family: ChIP-seq (seedling)
- AT1G63790, tRNA-Thr: ChIP-seq (seedling)
- AT1G63860, Disease resistance protein (TIR-NBS-LRR class) family: ChIP-seq (seedling)
- AT1G63980, D111/G-patch domain-containing protein: ChIP-seq (seedling)
- AT1G64120, tRNA-Leu: ChIP-seq (seedling)
- AT1G64130, Polyketide cyclase/dehydrase and lipid transport superfamily protein: ChIP-seq (seedling)
- AT1G64150, Uncharacterized protein family (UPF0016): ChIP-seq (seedling)
- AT1G64180, intracellular protein transport protein USO1-like protein: ChIP-seq (seedling)
- TOM7-2 (AT1G64220), translocase of outer membrane 7 kDa subunit 2: ChIP-seq (seedling)
- UBC28 (AT1G64230), ubiquitin-conjugating enzyme 28: ChIP-seq (seedling)
- AT1G64510, Translation elongation factor EF1B/ribosomal protein S6 family protein: ChIP-seq (seedling)
- RPN12a (AT1G64520), regulatory particle non-ATPase 12A: ChIP-seq (seedling)
- AT1G64563, ncRNA: ChIP-seq (seedling)
- AT1G64583, Tetratricopeptide repeat (TPR)-like superfamily protein: ChIP-seq (seedling)
- AT1G64618, ncRNA: ChIP-seq (seedling)
- AT1G64628: ChIP-seq (seedling)
- WNK10 (AT1G64630), with no lysine (K) kinase 10: ChIP-seq (seedling)
- MGL (AT1G64660), methionine gamma-lyase: ChIP-seq (seedling)
- AT1G64760, O-Glycosyl hydrolases family 17 protein: ChIP-seq (seedling)
- AT1G65030, Transducin/WD40 repeat-like superfamily protein: ChIP-seq (seedling)
- Hrd1B (AT1G65040), RING/U-box superfamily protein: ChIP-seq (seedling)
- AT1G65230, transmembrane protein, putative (DUF2358): ChIP-seq (seedling)
- ARI8 (AT1G65430), IBR domain-containing protein: ChIP-seq (seedling)
- AT1G65486, uncharacterized protein: ChIP-seq (seedling)
- AT1G65820, microsomal glutathione s-transferase: ChIP-seq (seedling)
- AT1G66090, Disease resistance protein (TIR-NBS class): ChIP-seq (seedling)
- ZFP4 (AT1G66140), zinc finger protein 4: ChIP-seq (seedling)
- AT1G66190, uncharacterized protein: ChIP-seq (seedling)
- AT1G66500, Pre-mRNA cleavage complex II: ChIP-seq (seedling)
- AT1G66510, AAR2 protein family: ChIP-seq (seedling)
- WRKY67 (AT1G66550), WRKY DNA-binding protein 67: ChIP-seq (seedling)
- SAG24 (AT1G66580), senescence associated gene 24: ChIP-seq (seedling)
- MIR163 (AT1G66725), ncRNA: ChIP-seq (seedling)
- SWEET6 (AT1G66770), Nodulin MtN3 family protein: ChIP-seq (seedling)
- AT1G67050, membrane-associated kinase regulator: ChIP-seq (seedling)
- AT1G67120, midasin-like protein: ChIP-seq (seedling)
- AT1G67170, sarcolemmal membrane-associated protein: ChIP-seq (seedling)
- AT1G67190, F-box/RNI-like superfamily protein: ChIP-seq (seedling)
- AT1G67238, ncRNA: ChIP-seq (seedling)
- AT1G67250, Proteasome maturation factor UMP1: ChIP-seq (seedling)
- EMB2813 (AT1G67320), DNA primase, large subunit family: ChIP-seq (seedling)
- AT1G67350, NADH-ubiquinone oxidoreductase: ChIP-seq (seedling)
- AT1G67400, ELMO/CED-12 family protein: ChIP-seq (seedling)
- AT1G67470, Protein kinase superfamily protein: ChIP-seq (seedling)
- AT1G67540, uncharacterized protein: ChIP-seq (seedling)
- AT1G67590, Remorin family protein: ChIP-seq (seedling)
- AT1G67690, Zincin-like metalloproteases family protein: ChIP-seq (seedling)
- AT1G67720, Leucine-rich repeat protein kinase family protein: ChIP-seq (seedling)
- AT1G67760, TCP-1/cpn60 chaperonin family protein: ChIP-seq (seedling)
- HSFA8 (AT1G67970), heat shock transcription factor A8: ChIP-seq (seedling)
- HPR (AT1G68010), hydroxypyruvate reductase: ChIP-seq (seedling)
- AT1G68030, RING/FYVE/PHD zinc finger superfamily protein: ChIP-seq (seedling)
- ANN5 (AT1G68090), annexin 5: ChIP-seq (seedling)
- IAR1 (AT1G68100), ZIP metal ion transporter family: ChIP-seq (seedling)
- AT1G68110, ENTH/ANTH/VHS superfamily protein: ChIP-seq (seedling)
- BBX27 (AT1G68190), B-box zinc finger family protein: ChIP-seq (seedling)
- AT1G68340, hypothetical protein (DUF1639): ChIP-seq (seedling)
- AT1G68360, C2H2 and C2HC zinc fingers superfamily protein: ChIP-seq (seedling)
- AT1G68500, uncharacterized protein: ChIP-seq (seedling)
- AT1G68580, Agenet and bromo-adjacent homology (BAH) domain-containing protein: ChIP-seq (seedling)
- AT1G68770, tRNA-Pro: ChIP-seq (seedling)
- AT1G68845, uncharacterized protein: ChIP-seq (seedling)
- AT1G68872, ncRNA: ChIP-seq (seedling)
- AT1G68875, uncharacterized protein: ChIP-seq (seedling)
- WIT2 (AT1G68910), WPP domain-interacting protein 2: ChIP-seq (seedling)
- AT1G68935, uncharacterized protein: ChIP-seq (seedling)
- MGP3 (AT1G68990), male gametophyte defective 3: ChIP-seq (seedling)
- AT1G69000, tRNA-Met: ChIP-seq (seedling)
- ACR4 (AT1G69040), ACT domain repeat 4: ChIP-seq (seedling)
- FLN2 (AT1G69200), fructokinase-like protein: ChIP-seq (seedling)
- AT1G69250, Nuclear transport factor 2 (NTF2) family protein with RNA binding (RRM-RBD-RNP motifs) domain-containing protein: ChIP-seq (seedling)
- AT1G69290, Pentatricopeptide repeat (PPR) superfamily protein: ChIP-seq (seedling)
- AT1G69330, RING/U-box superfamily protein: ChIP-seq (seedling)
- AT1G69340, appr-1-p processing enzyme family protein: ChIP-seq (seedling)
- AT1G69430, Son of sevenless protein: ChIP-seq (seedling)
- AT1G69460, emp24/gp25L/p24 family/GOLD family protein: ChIP-seq (seedling)
- AT1G69470, heat shock protein-binding protein: ChIP-seq (seedling)
- AT1G69480, EXS (ERD1/XPR1/SYG1) family protein: ChIP-seq (seedling)
- AGL94 (AT1G69540), AGAMOUS-like 94: ChIP-seq (seedling)
- AT1G69550, disease resistance protein (TIR-NBS-LRR class): ChIP-seq (seedling)
- AT1G69587, ncRNA: ChIP-seq (seedling)
- AT1G69710, Regulator of chromosome condensation (RCC1) family with FYVE zinc finger domain-containing protein: ChIP-seq (seedling)
- AT1G69818, Defensin-like (DEFL) family protein: ChIP-seq (seedling)
- SHW1 (AT1G69935), short hypocotyl in white light1: ChIP-seq (seedling)
- PP2A (AT1G69960), serine/threonine protein phosphatase 2A: ChIP-seq (seedling)
- LGT8 (AT1G70090), glucosyl transferase family 8: ChIP-seq (seedling)
- FH8 (AT1G70140), formin 8: ChIP-seq (seedling)
- AT1G70160, zinc finger MYND domain protein: ChIP-seq (seedling)
- AT1G70200, RNA-binding (RRM/RBD/RNP motifs) family protein: ChIP-seq (seedling)
- AT1G70209, uncharacterized protein: ChIP-seq (seedling)
- PERK13 (AT1G70460), root hair specific 10: ChIP-seq (seedling)
- CRK2 (AT1G70520), cysteine-rich RLK (RECEPTOR-like protein kinase) 2: ChIP-seq (seedling)
- AT1G70590, F-box family protein: ChIP-seq (seedling)
- AT1G70640, octicosapeptide/Phox/Bem1p (PB1) domain-containing protein: ChIP-seq (seedling)
- GH9B1 (AT1G70710), glycosyl hydrolase 9B1: ChIP-seq (seedling)
- AT1G70820, phosphoglucomutase, putative / glucose phosphomutase: ChIP-seq (seedling)
- AT1G70900, uncharacterized protein: ChIP-seq (seedling)
- DEP (AT1G70910), RING/U-box superfamily protein: ChIP-seq (seedling)
- AT1G70950, TPX2 (targeting protein for Xklp2) protein family: ChIP-seq (seedling)
- MIR858a (AT1G71002), ncRNA: ChIP-seq (seedling)
- LPR2 (AT1G71040), Cupredoxin superfamily protein: ChIP-seq (seedling)
- AT1G71070, Core-2/I-branching beta-1,6-N-acetylglucosaminyltransferase family protein: ChIP-seq (seedling)
- AT1G71090, Auxin efflux carrier family protein: ChIP-seq (seedling)
- RSW10 (AT1G71100), Ribose 5-phosphate isomerase, type A protein: ChIP-seq (seedling)
- AT1G71210, Pentatricopeptide repeat (PPR) superfamily protein: ChIP-seq (seedling)
- EBS1 (AT1G71220), EMS-MUTAGENIZED BRI1 SUPPRESSOR 1: ChIP-seq (seedling)
- POK (AT1G71270), Vps52 / Sac2 family: ChIP-seq (seedling)
- AT1G71430, uncharacterized protein: ChIP-seq (seedling)
- AT1G71490, Tetratricopeptide repeat (TPR)-like superfamily protein: ChIP-seq (seedling)
- SOL1 (AT1G71696), carboxypeptidase D: ChIP-seq (seedling)
- AT1G71740, nucleolar protein: ChIP-seq (seedling)
- AT1G71760, uncharacterized protein: ChIP-seq (seedling)
- AT1G71780, WD repeat protein: ChIP-seq (seedling)
- CPB (AT1G71790), Subunits of heterodimeric actin filament capping protein Capz superfamily: ChIP-seq (seedling)
- SERK1 (AT1G71830), somatic embryogenesis receptor-like kinase 1: ChIP-seq (seedling)
- dNK (AT1G72040), P-loop containing nucleoside triphosphate hydrolases superfamily protein: ChIP-seq (seedling)
- TFIIIA (AT1G72050), transcription factor IIIA: ChIP-seq (seedling)
- AT1G72141, uncharacterized protein: ChIP-seq (seedling)
- AT1G72210, basic helix-loop-helix (bHLH) DNA-binding superfamily protein: ChIP-seq (seedling)
- AT1G72250, Di-glucose binding protein with Kinesin motor domain-containing protein: ChIP-seq (seedling)
- AT1G72390, nuclear receptor coactivator: ChIP-seq (seedling)
- AT1G72410, COP1-interacting protein-like protein: ChIP-seq (seedling)
- AT1G72430, SAUR-like auxin-responsive protein family: ChIP-seq (seedling)
- EDA25 (AT1G72440), CCAAT-binding factor: ChIP-seq (seedling)
- AT1G72480, Lung seven transmembrane receptor family protein: ChIP-seq (seedling)
- LOX4 (AT1G72520), PLAT/LH2 domain-containing lipoxygenase family protein: ChIP-seq (seedling)
- CAD1 (AT1G72680), cinnamyl-alcohol dehydrogenase: ChIP-seq (seedling)
- AT1G72780, tRNA-Ser: ChIP-seq (seedling)
- AT1G72855, ncRNA: ChIP-seq (seedling)
- AT1G72950, Disease resistance protein (TIR-NBS class): ChIP-seq (seedling)
- PYL3 (AT1G73000), PYR1-like 3: ChIP-seq (seedling)
- VPS46.2 (AT1G73030), SNF7 family protein: ChIP-seq (seedling)
- PEPR1 (AT1G73080), PEP1 receptor 1: ChIP-seq (seedling)
- AT1G73090, WD repeat protein: ChIP-seq (seedling)
- TBL31 (AT1G73140), trichome birefringence-like protein (DUF828): ChIP-seq (seedling)
- BNS (AT1G73177), bonsai: ChIP-seq (seedling)
- scpl2 (AT1G73300), serine carboxypeptidase-like 2: ChIP-seq (seedling)
- MPK15 (AT1G73670), MAP kinase 15: ChIP-seq (seedling)
- CDKD1;1 (AT1G73690), cyclin-dependent kinase D1;1: ChIP-seq (seedling)
- AT1G73710, Pentatricopeptide repeat (PPR) superfamily protein: ChIP-seq (seedling)
- EIL3 (AT1G73730), ETHYLENE-INSENSITIVE3-like 3: ChIP-seq (seedling)
- AT1G73770, coiled-coil protein: ChIP-seq (seedling)
- GIP2 (AT1G73790), mitotic-spindle organizing 1B-like protein (DUF3743): ChIP-seq (seedling)
- BEE3 (AT1G73830), BR enhanced expression 3: ChIP-seq (seedling)
- AT1G73980, Phosphoribulokinase / Uridine kinase family: ChIP-seq (seedling)
- SPPA (AT1G73990), signal peptide peptidase: ChIP-seq (seedling)
- ENO1 (AT1G74030), enolase 1: ChIP-seq (seedling)
- AT1G74070, Cyclophilin-like peptidyl-prolyl cis-trans isomerase family protein: ChIP-seq (seedling)
- SOT16 (AT1G74100), sulfotransferase 16: ChIP-seq (seedling)
- TRM4 (AT1G74160), LONGIFOLIA protein: ChIP-seq (seedling)
- HSP101 (AT1G74310), heat shock protein 101: ChIP-seq (seedling)
- AT1G74320, Protein kinase superfamily protein: ChIP-seq (seedling)
- XXT5 (AT1G74380), xyloglucan xylosyltransferase 5: ChIP-seq (seedling)
- AT1G74390, Polynucleotidyl transferase, ribonuclease H-like superfamily protein: ChIP-seq (seedling)
- AT1G74400, Tetratricopeptide repeat (TPR)-like superfamily protein: ChIP-seq (seedling)
- AT1G74510, Galactose oxidase/kelch repeat superfamily protein: ChIP-seq (seedling)
- AT1G74640, alpha/beta-Hydrolases superfamily protein: ChIP-seq (seedling)
- CPK30 (AT1G74740), calcium-dependent protein kinase 30: ChIP-seq (seedling)
- AT1G74780, Nodulin-like / Major Facilitator Superfamily protein: ChIP-seq (seedling)
- BOR5 (AT1G74810), HCO3- transporter family: ChIP-seq (seedling)
- AT1G74860, uncharacterized protein: ChIP-seq (seedling)
- NdhO (AT1G74880), NAD(P)H:plastoquinone dehydrogenase complex subunit O: ChIP-seq (seedling)
- ARR15 (AT1G74890), response regulator 15: ChIP-seq (seedling)
- RPS9 (AT1G74970), ribosomal protein S9: ChIP-seq (seedling)
- AT1G75090, DNA glycosylase superfamily protein: ChIP-seq (seedling)
- AT1G75180, Erythronate-4-phosphate dehydrogenase family protein: ChIP-seq (seedling)
- AT1G75210, HAD-superfamily hydrolase, subfamily IG, 5'-nucleotidase: ChIP-seq (seedling)
- AT1G75340, Zinc finger C-x8-C-x5-C-x3-H type family protein: ChIP-seq (seedling)
- AT1G75490, Integrase-type DNA-binding superfamily protein: ChIP-seq (seedling)
- AT1G75560, zinc knuckle (CCHC-type) family protein: ChIP-seq (seedling)
- AT1G75650, tRNA-Glu: ChIP-seq (seedling)
- XRN3 (AT1G75660), 5'-3' exoribonuclease 3: ChIP-seq (seedling)
- AT1G75670, DNA-directed RNA polymerase: ChIP-seq (seedling)
- LQY1 (AT1G75690), DnaJ/Hsp40 cysteine-rich domain superfamily protein: ChIP-seq (seedling)
- TUB1 (AT1G75780), tubulin beta-1 chain: ChIP-seq (seedling)
- LCR67 (AT1G75830), low-molecular-weight cysteine-rich 67: ChIP-seq (seedling)
- AT1G76120, Pseudouridine synthase family protein: ChIP-seq (seedling)
- AT1G76185, NADH-ubiquinone oxidoreductase chain: ChIP-seq (seedling)
- AT1G76230, uncharacterized protein: ChIP-seq (seedling)
- AT1G76280, Tetratricopeptide repeat (TPR)-like superfamily protein: ChIP-seq (seedling)
- CML38 (AT1G76650), calmodulin-like 38: ChIP-seq (seedling)
- OPR1 (AT1G76680), 12-oxophytodienoate reductase 1: ChIP-seq (seedling)
- TY1 (AT1G76760), thioredoxin Y1: ChIP-seq (seedling)
- AT1G76770, HSP20-like chaperones superfamily protein: ChIP-seq (seedling)
- AT1G76940, RNA-binding (RRM/RBD/RNP motifs) family protein: ChIP-seq (seedling)
- AT1G77020, DNAJ heat shock N-terminal domain-containing protein: ChIP-seq (seedling)
- MAF1 (AT1G77080), K-box region and MADS-box transcription factor family protein: ChIP-seq (seedling)
- AT1G77122, Uncharacterized protein family UPF0090: ChIP-seq (seedling)
- PGSIP2 (AT1G77130), plant glycogenin-like starch initiation protein 2: ChIP-seq (seedling)
- VPS45 (AT1G77140), vacuolar protein sorting 45: ChIP-seq (seedling)
- AT1G77170, Tetratricopeptide repeat (TPR)-like superfamily protein: ChIP-seq (seedling)
- AT1G77250, RING/FYVE/PHD-type zinc finger family protein: ChIP-seq (seedling)
- APPR6 (AT1G77360), Tetratricopeptide repeat (TPR)-like superfamily protein: ChIP-seq (seedling)
- AAP3 (AT1G77380), amino acid permease 3: ChIP-seq (seedling)
- AT1G77540, Acyl-CoA N-acyltransferases (NAT) superfamily protein: ChIP-seq (seedling)
- LACS9 (AT1G77590), long chain acyl-CoA synthetase 9: ChIP-seq (seedling)
- LYM3 (AT1G77630), Peptidoglycan-binding LysM domain-containing protein: ChIP-seq (seedling)
- AT1G77660, Histone H3 K4-specific methyltransferase SET7/9 family protein: ChIP-seq (seedling)
- LAX3 (AT1G77690), uncharacterized protein: ChIP-seq (seedling)
- KOM (AT1G77860), Rhomboid-related intramembrane serine protease family protein: ChIP-seq (seedling)
- AT1G77880, Galactose oxidase/kelch repeat superfamily protein: ChIP-seq (seedling)
- AT1G77930, Chaperone DnaJ-domain superfamily protein: ChIP-seq (seedling)
- AT1G78040, Pollen Ole e 1 allergen and extensin family protein: ChIP-seq (seedling)
- RAP2.4 (AT1G78080), uncharacterized protein: ChIP-seq (seedling)
- AT1G78172, uncharacterized protein: ChIP-seq (seedling)
- UGT85A4 (AT1G78270), UDP-glucosyl transferase 85A4: ChIP-seq (seedling)
- RIP4 (AT1G78430), ROP interactive partner 2: ChIP-seq (seedling)
- AT1G78550, 2-oxoglutarate (2OG) and Fe(II)-dependent oxygenase superfamily protein: ChIP-seq (seedling)
- AT1G78620, integral membrane protein (Protein of unknown function DUF92, transmembrane): ChIP-seq (seedling)
- emb1473 (AT1G78630), Ribosomal protein L13 family protein: ChIP-seq (seedling)
- GGH3 (AT1G78670), gamma-glutamyl hydrolase 3: ChIP-seq (seedling)
- At1g78690p (AT1G78690), Phospholipid/glycerol acyltransferase family protein: ChIP-seq (seedling)
- BEH4 (AT1G78700), BES1/BZR1 homolog 4: ChIP-seq (seedling)
- TBL42 (AT1G78710), TRICHOME BIREFRINGENCE-LIKE 42: ChIP-seq (seedling)
- AT1G78730, FBD, F-box, Skp2-like and Leucine Rich Repeat domains containing protein: ChIP-seq (seedling)
- AT1G78750, F-box/RNI-like superfamily protein: ChIP-seq (seedling)
- AT1G78830, Curculin-like (mannose-binding) lectin family protein: ChIP-seq (seedling)
- AT1G78880, Ubiquitin-specific protease family C19-related protein: ChIP-seq (seedling)
- AT1G78882: ChIP-seq (seedling)
- AT1G78890, uncharacterized protein: ChIP-seq (seedling)
- AT1G78910, Pseudouridine synthase family protein: ChIP-seq (seedling)
- AT1G78990, HXXXD-type acyl-transferase family protein: ChIP-seq (seedling)
- PSBR (AT1G79040), photosystem II subunit R: ChIP-seq (seedling)
- AT1G79060, TPRXL: ChIP-seq (seedling)
- AT1G79075, ncRNA: ChIP-seq (seedling)
- AT1G79080, Pentatricopeptide repeat (PPR) superfamily protein: ChIP-seq (seedling)
- AT1G79210, N-terminal nucleophile aminohydrolases (Ntn hydrolases) superfamily protein: ChIP-seq (seedling)
- MST1 (AT1G79230), mercaptopyruvate sulfurtransferase 1: ChIP-seq (seedling)
- AT1G79290, tRNA-Lys: ChIP-seq (seedling)
- MC7 (AT1G79310), metacaspase 7: ChIP-seq (seedling)
- MC4 (AT1G79340), metacaspase 4: ChIP-seq (seedling)
- EMB1135 (AT1G79350), RING/FYVE/PHD zinc finger superfamily protein: ChIP-seq (seedling)
- RGLG4 (AT1G79380), Ca(2)-dependent phospholipid-binding protein (Copine) family: ChIP-seq (seedling)
- AT1G79529, ncRNA: ChIP-seq (seedling)
- PGK (AT1G79550), phosphoglycerate kinase: ChIP-seq (seedling)
- FTSH12 (AT1G79560), FTSH protease 12: ChIP-seq (seedling)
- AT1G79640, Protein kinase superfamily protein: ChIP-seq (seedling)
- AT1G79660, ephrin-A3 protein: ChIP-seq (seedling)
- AT1G79710, Major facilitator superfamily protein: ChIP-seq (seedling)
- FHY1 (AT1G79790), far-red elongated hypocotyl 1: ChIP-seq (seedling)
- ENODL7 (AT1G79800), early nodulin-like protein 7: ChIP-seq (seedling)
- SGB1 (AT1G79820), Major facilitator superfamily protein: ChIP-seq (seedling)
- GL2 (AT1G79840), HD-ZIP IV family of homeobox-leucine zipper protein with lipid-binding START domain-containing protein: ChIP-seq (seedling)
- AT1G79890, RAD3-like DNA-binding helicase protein: ChIP-seq (seedling)
- AT1G79910, Regulator of Vps4 activity in the MVB pathway protein: ChIP-seq (seedling)
- AT1G80030, Molecular chaperone Hsp40/DnaJ family protein: ChIP-seq (seedling)
- SUS2 (AT1G80070), Pre-mRNA-processing-splicing factor: ChIP-seq (seedling)
- AT1G80130, Tetratricopeptide repeat (TPR)-like superfamily protein: ChIP-seq (seedling)
- AT1G80245, Spc97 / Spc98 family of spindle pole body (SBP) component: ChIP-seq (seedling)
- NTT1 (AT1G80300), nucleotide transporter 1: ChIP-seq (seedling)
- AT1G80320, 2-oxoglutarate (2OG) and Fe(II)-dependent oxygenase superfamily protein: ChIP-seq (seedling)
- AT1G80380, P-loop containing nucleoside triphosphate hydrolases superfamily protein: ChIP-seq (seedling)
- ATXRCC1 (AT1G80420), BRCT domain-containing DNA repair protein: ChIP-seq (seedling)
- NHO1 (AT1G80460), Actin-like ATPase superfamily protein: ChIP-seq (seedling)
- AT1G80550, Pentatricopeptide repeat (PPR) superfamily protein: ChIP-seq (seedling)
- AT1G80555, Isocitrate/isopropylmalate dehydrogenase family protein: ChIP-seq (seedling)
- AT1G80610, uncharacterized protein: ChIP-seq (seedling)
- AT1G80620, S15/NS1, RNA-binding protein: ChIP-seq (seedling)
- SAR3 (AT1G80680), SUPPRESSOR OF AUXIN RESISTANCE 3: ChIP-seq (seedling)
- AT1G80745, Transcription factor TFIIIC, tau55-related protein: ChIP-seq (seedling)
- FDM5 (AT1G80790), XH/XS domain-containing protein: ChIP-seq (seedling)
- WRKY40 (AT1G80840), WRKY DNA-binding protein 40: ChIP-seq (seedling)
- AT1G80850, DNA glycosylase superfamily protein: ChIP-seq (seedling)
- PLMT (AT1G80860), phospholipid N-methyltransferase: ChIP-seq (seedling)
- AT1G80865, uncharacterized protein: ChIP-seq (seedling)
- AT2G01023, uncharacterized protein: ChIP-seq (seedling)
- AT2G01060, myb-like HTH transcriptional regulator family protein: ChIP-seq (seedling)
- APG2 (AT2G01110), Sec-independent periplasmic protein translocase: ChIP-seq (seedling)
- PAP1 (AT2G01180), production of anthocyanin pigment 1: ChIP-seq (seedling)
- AT2G01250, Ribosomal protein L30/L7 family protein: ChIP-seq (seedling)
- AT2G01260, hypothetical protein (DUF789): ChIP-seq (seedling)
- RPI2 (AT2G01290), ribose-5-phosphate isomerase 2: ChIP-seq (seedling)
- At17.1 (AT2G01340), plastid movement impaired protein: ChIP-seq (seedling)
- PIN4 (AT2G01420), Auxin efflux carrier family protein: ChIP-seq (seedling)
- HB17 (AT2G01430), homeobox-leucine zipper protein 17: ChIP-seq (seedling)
- PAHX (AT2G01490), phytanoyl-CoA dioxygenase (PhyH) family protein: ChIP-seq (seedling)
- AT2G01540, Calcium-dependent lipid-binding (CaLB domain) family protein: ChIP-seq (seedling)
- AT2G01560, Plant protein 1589 of unknown function: ChIP-seq (seedling)
- MEE11 (AT2G01620), RNI-like superfamily protein: ChIP-seq (seedling)
- CPSF73-II (AT2G01730), cleavage and polyadenylation specificity factor 73 kDa subunit-II: ChIP-seq (seedling)
- AT2G01810, RING/FYVE/PHD zinc finger superfamily protein: ChIP-seq (seedling)
- EMB975 (AT2G01860), Tetratricopeptide repeat (TPR)-like superfamily protein: ChIP-seq (seedling)
- ATMAP65-6 (AT2G01910), Microtubule associated protein (MAP65/ASE1) family protein: ChIP-seq (seedling)
- PQL3 (AT2G01918), PsbQ-like 3: ChIP-seq (seedling)
- ETL1 (AT2G02090), SNF2 domain-containing protein / helicase domain-containing protein: ChIP-seq (seedling)
- EMB2794 (AT2G02150), Tetratricopeptide repeat (TPR)-like superfamily protein: ChIP-seq (seedling)
- TOM3 (AT2G02180), tobamovirus multiplication protein 3: ChIP-seq (seedling)
- AT2G02290, Haloacid dehalogenase-like hydrolase (HAD) superfamily protein: ChIP-seq (seedling)
- SKIP3 (AT2G02350), SKP1 interacting partner 3: ChIP-seq (seedling)
- CAND1 (AT2G02560), cullin-associated and neddylation dissociated: ChIP-seq (seedling)
- AT2G02660, F-box associated ubiquitination effector family protein: ChIP-seq (seedling)
- WHY3 (AT2G02740), ssDNA-binding transcriptional regulator: ChIP-seq (seedling)
- AT2G02750, Pentatricopeptide repeat (PPR) superfamily protein: ChIP-seq (seedling)
- UBC2 (AT2G02760), ubiquiting-conjugating enzyme 2: ChIP-seq (seedling)
- APK2B (AT2G02800), protein kinase 2B: ChIP-seq (seedling)
- AT2G02910, transmembrane protein (DUF616): ChIP-seq (seedling)
- GSTF3 (AT2G02930), glutathione S-transferase F3: ChIP-seq (seedling)
- AT2G02960, RING/FYVE/PHD zinc finger superfamily protein: ChIP-seq (seedling)
- AT2G03020, Heat shock protein HSP20/alpha crystallin family: ChIP-seq (seedling)
- EMB93 (AT2G03050), Mitochondrial transcription termination factor family protein: ChIP-seq (seedling)
- AGL30 (AT2G03060), AGAMOUS-like 30: ChIP-seq (seedling)
- SPP (AT2G03120), signal peptide peptidase: ChIP-seq (seedling)
- AT2G03660, tRNA-Thr: ChIP-seq (seedling)
- CDC48B (AT2G03670), cell division cycle 48B: ChIP-seq (seedling)
- SPR1 (AT2G03680), spiral1: ChIP-seq (seedling)
- AT2G03790, tRNA-Val: ChIP-seq (seedling)
- PI4K GAMMA 7 (AT2G03890), phosphoinositide 4-kinase gamma 7: ChIP-seq (seedling)
- AT2G04360, uncharacterized protein: ChIP-seq (seedling)
- AT2G04378, Beta-galactosidase related protein: ChIP-seq (seedling)
- AT2G04390, Ribosomal S17 family protein: ChIP-seq (seedling)
- LpxB (AT2G04560), transferases, transferring glycosyl groups: ChIP-seq (seedling)
- AT2G04700, ferredoxin thioredoxin reductase catalytic beta chain family protein: ChIP-seq (seedling)
- ZAP1 (AT2G04880), zinc-dependent activator protein-1: ChIP-seq (seedling)
- AT2G04900, uncharacterized protein: ChIP-seq (seedling)
- AT2G05060, Protein kinase superfamily protein: ChIP-seq (seedling)
- AT2G05752, uncharacterized protein: ChIP-seq (seedling)
- AT2G05920, Subtilase family protein: ChIP-seq (seedling)
- FIP1 (AT2G06005), FH interacting protein 1: ChIP-seq (seedling)
- ELF8 (AT2G06210), binding protein: ChIP-seq (seedling)
- AT2G07170, ARM repeat superfamily protein: ChIP-seq (seedling)
- MCM5 (AT2G07690), Minichromosome maintenance (MCM2/3/5) family protein: ChIP-seq (seedling)
- AT2G10950, BSD domain-containing protein: ChIP-seq (seedling)
- AT2G11270, citrate synthase-like protein: ChIP-seq (seedling)
- AT2G11890, adenylate cyclase: ChIP-seq (seedling)
- AT2G12461, uncharacterized protein: ChIP-seq (seedling)
- AT2G13422, uncharacterized protein: ChIP-seq (seedling)
- AT2G13440, glucose-inhibited division family A protein: ChIP-seq (seedling)
- SLO2 (AT2G13600), Pentatricopeptide repeat (PPR) superfamily protein: ChIP-seq (seedling)
- AT2G13665, ncRNA: ChIP-seq (seedling)
- AGL44 (AT2G14210), AGAMOUS-like 44: ChIP-seq (seedling)
- AT2G14255, Ankyrin repeat family protein with DHHC zinc finger domain-containing protein: ChIP-seq (seedling)
- AT2G14460, uncharacterized protein: ChIP-seq (seedling)
- AT2G14660, thymocyte nuclear-like protein: ChIP-seq (seedling)
- AT2G15220, Plant basic secretory protein (BSP) family protein: ChIP-seq (seedling)
- AT2G15240, UNC-50 family protein: ChIP-seq (seedling)
- AT2G15270, PRKR-interacting protein: ChIP-seq (seedling)
- AT2G15320, Leucine-rich repeat (LRR) family protein: ChIP-seq (seedling)
- MBR1 (AT2G15530), RING/U-box superfamily protein: ChIP-seq (seedling)
- AT2G15580, RING/U-box superfamily protein: ChIP-seq (seedling)
- AT2G15730, P-loop containing nucleoside triphosphate hydrolases superfamily protein: ChIP-seq (seedling)
- AT2G15900, phox domain-containing protein: ChIP-seq (seedling)
- AT2G15950, tRNA-Tyr: ChIP-seq (seedling)
- AT2G15960, stress-induced protein: ChIP-seq (seedling)
- HB1 (AT2G16060), hemoglobin 1: ChIP-seq (seedling)
- THY-1 (AT2G16370), thymidylate synthase 1: ChIP-seq (seedling)
- AT2G16380, Sec14p-like phosphatidylinositol transfer family protein: ChIP-seq (seedling)
- AT2G16450, F-box and associated interaction domains-containing protein: ChIP-seq (seedling)
- ROC3 (AT2G16600), rotamase CYP 3: ChIP-seq (seedling)
- TOC132 (AT2G16640), multimeric translocon complex in the outer envelope membrane 132: ChIP-seq (seedling)
- AT2G16660, Major facilitator superfamily protein: ChIP-seq (seedling)
- UBC29 (AT2G16740), ubiquitin-conjugating enzyme 29: ChIP-seq (seedling)
- AT2G17020, F-box/RNI-like superfamily protein: ChIP-seq (seedling)
- IDH2 (AT2G17130), isocitrate dehydrogenase subunit 2: ChIP-seq (seedling)
- AT2G17140, Pentatricopeptide repeat (PPR) superfamily protein: ChIP-seq (seedling)
- Kin3 (AT2G17220), Protein kinase superfamily protein: ChIP-seq (seedling)
- PHT3;3 (AT2G17270), phosphate transporter 3;3: ChIP-seq (seedling)
- AT2G17295, ncRNA: ChIP-seq (seedling)
- AT2G17300, uncharacterized protein: ChIP-seq (seedling)
- AT2G17350, beta-mannosyltransferase-like protein: ChIP-seq (seedling)
- HMG2 (AT2G17370), 3-hydroxy-3-methylglutaryl-CoA reductase 2: ChIP-seq (seedling)
